a holo [ClbB polyketide synthase] (cpd48662) in ModelSEED biochemistry

formula C14H26N3O8PR2S, charge 0; SMILES *[NH2+][C@@H](COP(=O)([O-])OCC(C)(C)[C@@H](O)C(=O)NCCC(=O)NCCS)C(*)=O

MetaCyc ClbB-PKS

Formed in:
- myristoyl-D-asparaginyl-butan-2-aminyl-malonyl-[ClbC polyketide synthase] + S-adenosyl-L-methionyl-[ClbH non-ribosomal peptide synthase] <=> H+ + myristoyl-D-asparaginyl-butan-2-aminyl-malonyl-SAM-[ClbH non-ribosomal peptide synthase] + a holo [ClbB polyketide synthase] (rxn57866)
- H+ + Malonyl-CoA + myristoyl-D-asparaginyl-butan-2-aminyl-acetyl-[ClbB polyketide synthase] + a holo [ClbC polyketide synthase] <=> CoA + CO2 + a holo [ClbB polyketide synthase] (rxn58145)
Consumed in:
- (L-alanyl)adenylate + a holo [ClbB polyketide synthase] <=> AMP + H+ (rxn57364)
- ATP + L-Alanine + a holo [ClbB polyketide synthase] <=> PPi + AMP (rxn58298)